An enzyme

Reaction
3-oxoadipate + NAD(P)+ = 2-maleylacetate + NAD(P)H + H+

Reactions in KEGG
2-Chloromaleylacetate + NADH <=> 2-Maleylacetate + NAD+ + Cl- (R05355)
2,5-Dichloro-4-oxohex-2-enedioate + 2 NADH + 2 H+ <=> 2-Chloro-3-oxoadipate + Hydrochloric acid + 2 NAD+ (R06848)
2-Bromomaleylacetate + NADH + H+ <=> 2-Maleylacetate + NAD+ + Bromide (R07781)
2,3,5-Trichloromaleylacetate + 2 NADH + 2 H+ <=> 2,4-Dichloro-3-oxoadipate + 2 NAD+ + Hydrochloric acid (R09137)
2,3,5-Trichloromaleylacetate + 2 NADPH + 2 H+ <=> 2,4-Dichloro-3-oxoadipate + 2 NADP+ + Hydrochloric acid (R09138)
2-Chloro-5-methylmaleylacetate + NADH + H+ <=> 5-Methylmaleylacetate + NAD+ + Hydrochloric acid (R09223)
5-Methylmaleylacetate + NADH + H+ <=> 2-Methyl-3-oxoadipate + NAD+ (R09224)
3-Oxoadipate + NAD+ <=> 2-Maleylacetate + NADH + H+ (R02988)
3-Oxoadipate + NADP+ <=> 2-Maleylacetate + NADPH + H+ (R02989)

Substrates
3-oxoadipate; NAD+; NADP+

Products
2-maleylacetate; NADH; NADPH; H+

Pathways
Chlorocyclohexane and chlorobenzene degradation (map00361)
Benzoate degradation (map00362)
Fluorobenzoate degradation (map00364)
Toluene degradation (map00623)
Metabolic pathways (map01100)
Microbial metabolism in diverse environments (map01120)

The enzyme described above: maleylacetate reductase
EC 1.3.1.32
Class: Oxidoreductases > Acting on the CH-CH group of donors > With NAD+ or NADP+ as acceptor
Systematic name: 3-oxoadipate:NAD(P)+ oxidoreductase
Also called: maleolylacetate reductase

Orthologs
maleylacetate reductase (K00217)

History
EC 1.3.1.32 created 1983

References
Gaal AB and Neujahr HY. Maleylacetate reductase from Trichosporon cutaneum. Biochem J 185:783-6 (1980) PMID:7387635
Gaal A and Neujahr HY. Induction of phenol-metabolizing enzymes in Trichosporon cutaneum. Arch Microbiol 130:54-8 (1981) PMID:7305599
